ybaQ
Escherichia coli K-12 MG1655, RegulonDB 14.5

Location: 508218-508559, forward strand
Promoter sequences: the transcription start is the capital letter

Genes in order:
1. ybaQ (b0483): DNA-binding transcriptional regulator YbaQ

Transcription units:
- ybaQ, from promoter ybaQp, start -27 from ybaQ, sequence aaatggagttggagacttgtttaatgtgtttgtatgattcagtatgttcttgcatcgctaTtcacaaggaagcaacagtta. Weak evidence.
